Relations of Homo sapiens DSTNP2 in Comparative Toxicogenomics Database, through Pathway Commons

DSTNP2 is affected by Resveratrol [PMID 23557933]; acrylamide [PMID 32763439]; cisplatin [PMID 27392435]; methylisothiazolinone [PMID 31629900].